Organism: Burkholderia vietnamiensis (strain G4 / LMG 22486) (Burkholderia cepacia (strain R1808))

Sub-pathway: L-tryptophan from chorismate
Step 2 of 5: Anthranilate phosphoribosyltransferase, gene trpD (Bcep1808_0509), UniProt A4JB68, EC 2.4.2.18
  N-(5-phospho-beta-D-ribosyl)anthranilate + diphosphate = 5-phospho-alpha-D-ribose 1-diphosphate + anthranilate [RHEA:11768]
  Cofactors: Mg(2+)
  Evidence for the pathway: by sequence model
Step 4 of 5: Indole-3-glycerol phosphate synthase, gene trpC (Bcep1808_0508), UniProt A4JB67, EC 4.1.1.48
  1-(2-carboxyphenylamino)-1-deoxy-D-ribulose 5-phosphate + H(+) = (1S,2R)-1-C-(indol-3-yl)glycerol 3-phosphate + CO2 + H2O [RHEA:23476]
  Evidence for the pathway: by sequence model

Pathway: L-tryptophan biosynthesis (amino-acid biosynthesis) in Burkholderia vietnamiensis (strain G4 / LMG 22486) (Burkholderia cepacia (strain R1808)).
